Organism: Escherichia coli (strain K12)

Member: Trehalose-6-phosphate synthase, gene otsA (b1896), UniProt P31677, EC 2.4.1.15
  D-glucose 6-phosphate + UDP-alpha-D-glucose = alpha,alpha-trehalose 6-phosphate + UDP + H(+) [RHEA:18889] PMID:20077550, PMID:3131312
  Regulation: Activated by potassium and other monovalent cations at 0.25 M, but partially inhibited at greater concentrations (PubMed:3131312). Inhibited by validoxylamine A 6'-O-phosphate (PubMed:20077550).
  Evidence for the pathway: curator inference (PMID:3131312)
Member: Trehalose-6-phosphate phosphatase, gene otsB (b1897), UniProt P31678, EC 3.1.3.12
  alpha,alpha-trehalose 6-phosphate + H2O => alpha,alpha-trehalose + phosphate [RHEA:23420] PMID:16990279
  Cofactors: Mg(2+), Mn(2+), Co(2+), Zn(2+)
  Function: Removes the phosphate from trehalose 6-phosphate (Tre6P) to produce free trehalose. Also catalyzes the dephosphorylation of glucose-6-phosphate (Glu6P) and 2-deoxyglucose-6-phosphate (2dGlu6P).

Pathway: trehalose biosynthesis (glycan biosynthesis) in Escherichia coli (strain K12).
